Relations of Homo sapiens SLC22A15 in Comparative Toxicogenomics Database, through Pathway Commons
Pathway Commons computed the links between genes from records about chemicals. Many just mean that two genes share a chemical or a treatment in the cited papers.

SLC22A15 has its expression controlled by NOG [PMID 27188386]; TGFB1 [PMID 30165855].
SLC22A15 is affected by 17beta-estradiol [PMID 30165855]; 2,2',5,5'-tetrachlorobiphenyl [PMID 36804509]; 2,3,7,8-tetrachlorodibenzodioxine [PMID 11489354, 20106945, 21632981]; 4,4'-sulfonyldiphenol [PMID 27685785]; Arsenic Trioxide [PMID 26705709]; Copper [PMID 20971185]; Didecyldimethylammonium [PMID 32763356]; Manganese [PMID 17175027]; acrylamide [PMID 28959563, 32763439]; aflatoxin B1 [PMID 27153756]; all-trans-retinoic acid [PMID 33167477]; ampicillin [PMID 21632981]; azathioprine [PMID 22623647]; bisphenol A [PMID 25181051, 30903817]; cisplatin [PMID 27594783]; copper(II) sulfate [PMID 19549813]; cyclosporin A [PMID 20106945, 21632981, 24907557, 25562108, 27989131]; dexamethasone [PMID 25047013]; dorsomorphin [PMID 27188386]; doxorubicin [PMID 29803840]; manganese(II) chloride [PMID 17175027]; mercury dibromide [PMID 26272509, 27188386]; methylarsonous acid [PMID 23487506]; nickel atom [PMID 24768652, 25583101]; ozone [PMID 35430440].
SLC22A15 is affected by p-chloromercuribenzoic acid [PMID 26272509, 27188386]; perfluorononanoic acid [PMID 32588087]; phenobarbital [PMID 19159669]; phenylmercury acetate [PMID 26272509, 27188386]; quercetin [PMID 21632981]; rotenone [PMID 29331484]; silicon dioxide [PMID 25895662]; sodium arsenite [PMID 22714537, 29361514, 34032870]; sunitinib [PMID 31533062]; tebuconazole [PMID 30458266]; temozolomide [PMID 31758290]; trichostatin A [PMID 24935251, 26272509, 27188386]; tris(2-butoxyethyl) phosphate [PMID 29024780]; urethane [PMID 28818685]; valproic acid [PMID 23179753, 25979313, 26272509, 27188386]; vorinostat [PMID 27188386]; zidovudine [PMID 24292225].